Jam2 (MGI:MGI:1933820)
Organism: Mus musculus
Type: Gene Ontology causal activity model

Annotated activities:
- Jam2 acts causally upstream of or within negative regulation of cell adhesion [genetic interaction: PMID 16093349]
- Jam2 has protein binding; input Jam3 [physical interaction: PMID 16093349]